Organism: Bacillus subtilis 168
Source: SubtiWiki

Genes in order:
1. mifM (BSU_23880): sensor of SpoIIIJ activity
2. yidC2 (BSU_23890): Sec-independent membrane protein translocase

Attenuation: mifM

Operon: mifM to yidC2 operon
